Curated chemical-gene interactions, Comparative Toxicogenomics Database
Organism: Proechimys guyannensis

The compound results in increased expression of protein:
- FOS (PMID 19220411)
- PVALB (PMID 11457585)

The compound results in decreased expression of protein:
- CALB2 (PMID 11457585)

The compound results in increased expression of:
- FOS (PMID 15382258)

Compound: Pilocarpine (MeSH D010862)
